Reduced Vitamin K (cpd02111) in ModelSEED biochemistry

formula C11H9O2R, charge 0, mass 452.0; SMILES *c1c(C)c(O)c2ccccc2c1O

Synonyms: Vitamin K hydroquinone

KEGG C05850

Formed in:
- NADH + H+ + Vitamin K <=> NAD + Reduced Vitamin K (rxn06429, EC 1.6.5.2)
- Vitamin K1 oxide + Gla protein <=> Reduced Vitamin K + Gla protein precursor (rxn06863, EC 6.4.-.-)